Tetradecanoylphorbol Acetate (part 11 of 18)
Homo sapiens, Comparative Toxicogenomics Database, MeSH D013755

- PARP1 protein affects the susceptibility to Tetradecanoylphorbol Acetate (PMID 16323285)
- Tetradecanoylphorbol Acetate inhibits the reaction [[cholix toxin, Vibrio cholerae co-treated with TNF protein] results in increased cleavage of PARP1 protein] (PMID 28087840)
- Tetradecanoylphorbol Acetate promotes the reaction [cholix toxin, Vibrio cholerae results in increased cleavage of PARP1 protein] (PMID 28087840)
- [Zinc co-treated with Tetradecanoylphorbol Acetate] affects the expression of PCDHA2 mRNA (PMID 16979875)
- [Zinc co-treated with Tetradecanoylphorbol Acetate] affects the expression of PCOLCE mRNA (PMID 16979875)
- Ramipril inhibits the reaction [Tetradecanoylphorbol Acetate results in increased expression of PDGFA mRNA] (PMID 10352363)
- Ramipril inhibits the reaction [Tetradecanoylphorbol Acetate results in increased expression of PDGFB mRNA] (PMID 10352363)
- bisindolylmaleimide I inhibits the reaction [Tetradecanoylphorbol Acetate inhibits the reaction [benz(a)anthracene results in increased expression of PGR mRNA]] (PMID 22643241)
- Tetradecanoylphorbol Acetate inhibits the reaction [benz(a)anthracene results in increased expression of PGR mRNA] (PMID 22643241)
- Arsenic Trioxide inhibits the reaction [Tetradecanoylphorbol Acetate results in increased secretion of PLAU protein] (PMID 15962302)
- edelfosine inhibits the reaction [Tetradecanoylphorbol Acetate affects the localization of PLCB2 protein] (PMID 9295281)
- Quercetin inhibits the reaction [Tetradecanoylphorbol Acetate results in increased phosphorylation of PLEK protein] (PMID 8928743)
- [Dibutyl Phthalate co-treated with Tetradecanoylphorbol Acetate] results in increased expression of PLIN2 protein (PMID 30218697)
- pyrrolidine dithiocarbamic acid inhibits the reaction [[Tetradecanoylphorbol Acetate co-treated with Ionomycin] results in decreased expression of PNPLA4 mRNA] (PMID 15477007)
- [Tetradecanoylphorbol Acetate co-treated with Ionomycin] results in decreased expression of PNPLA4 mRNA (PMID 15477007)
- [2,4,5,2',4',5'-hexachlorobiphenyl co-treated with Tetradecanoylphorbol Acetate] results in increased expression of POT1 mRNA (PMID 26330309)
- 3,4,5,3',4'-pentachlorobiphenyl promotes the reaction [Tetradecanoylphorbol Acetate results in decreased expression of POT1 mRNA] (PMID 26330309)
- [Tetradecanoylphorbol Acetate co-treated with Ionomycin] results in increased activity of POU2F1 protein (PMID 16241859)
- pyrrolidine dithiocarbamic acid inhibits the reaction [[Tetradecanoylphorbol Acetate co-treated with Ionomycin] results in increased expression of POU2F2 mRNA] (PMID 15477007)
- [Tetradecanoylphorbol Acetate co-treated with Ionomycin] results in increased expression of POU2F2 mRNA (PMID 15477007)
- [Zinc co-treated with Tetradecanoylphorbol Acetate] affects the expression of POU4F3 mRNA (PMID 16979875)
- PPARA protein affects the reaction [Bezafibrate inhibits the reaction [Tetradecanoylphorbol Acetate results in increased expression of SPP1 mRNA]] (PMID 17360982)
- PPARA protein affects the reaction [fenofibric acid inhibits the reaction [Tetradecanoylphorbol Acetate results in increased expression of SPP1 mRNA]] (PMID 17360982)
- PPARA protein affects the reaction [GW 9578 inhibits the reaction [Tetradecanoylphorbol Acetate results in increased expression of SPP1 mRNA]] (PMID 17360982)
- PPARA protein affects the reaction [Tetradecanoylphorbol Acetate results in increased expression of TSPO mRNA] (PMID 22205965)
- PPARD protein affects the reaction [Tetradecanoylphorbol Acetate results in increased expression of TSPO mRNA] (PMID 22205965)
- [2-chloro-5-nitrobenzanilide results in decreased activity of PPARG protein] inhibits the reaction [Tetradecanoylphorbol Acetate results in increased activity of Troglitazone] (PMID 16945329)
- Acetylcysteine inhibits the reaction [Tetradecanoylphorbol Acetate results in increased expression of PPARG protein] (PMID 16945329)
- bisindolylmaleimide I inhibits the reaction [Tetradecanoylphorbol Acetate results in increased expression of PPARG protein] (PMID 16945329)
- Reactive Oxygen Species affects the reaction [Tetradecanoylphorbol Acetate results in increased expression of PPARG protein] (PMID 16945329)
- [Tetradecanoylphorbol Acetate co-treated with Calcium Ionophores] affects the expression of PPARG mRNA (PMID 21511917)
- [Tetradecanoylphorbol Acetate results in increased expression of PPARG] which affects the susceptibility to Troglitazone (PMID 16945329)
- artenimol inhibits the reaction [Tetradecanoylphorbol Acetate affects the localization of PRKCA protein] (PMID 20152819)
- artenimol inhibits the reaction [Tetradecanoylphorbol Acetate results in increased phosphorylation of PRKCA protein] (PMID 20152819)
- calphostin C inhibits the reaction [Tetradecanoylphorbol Acetate results in increased activity of PRKCA protein] (PMID 16091123)
- [Ethanol results in increased localization of and results in increased activity of PRKCA protein] promotes the reaction [Tetradecanoylphorbol Acetate results in increased abundance of Superoxides] (PMID 10651808)
- Luteolin analog inhibits the reaction [Tetradecanoylphorbol Acetate affects the localization of PRKCA protein] (PMID 30133131)
- Metformin inhibits the reaction [Tetradecanoylphorbol Acetate results in increased phosphorylation of PRKCA protein] (PMID 20590612)
- naringenin inhibits the reaction [Tetradecanoylphorbol Acetate affects the localization of PRKCA protein] (PMID 25866363)
- piperine inhibits the reaction [Tetradecanoylphorbol Acetate results in increased phosphorylation of and affects the localization of PRKCA protein] (PMID 21354279)
- PRKCA protein affects the reaction [Tetradecanoylphorbol Acetate results in increased expression of SOD2 mRNA] (PMID 21705328)
- Resveratrol inhibits the reaction [Tetradecanoylphorbol Acetate results in increased localization of and results in increased phosphorylation of and results in increased activity of PRKCA protein] (PMID 14739659)
- Resveratrol inhibits the reaction [Tetradecanoylphorbol Acetate results in increased phosphorylation of PRKCA protein] (PMID 24672638)
- Rosiglitazone inhibits the reaction [Tetradecanoylphorbol Acetate affects the localization of PRKCA protein] (PMID 20032081)
- Tetradecanoylphorbol Acetate affects the localization of and results in increased activity of PRKCA protein (PMID 15978937, 16091123)
- Tetradecanoylphorbol Acetate results in increased activity of and affects the localization of PRKCA protein (PMID 19394402)
- [Tetradecanoylphorbol Acetate results in increased activity of PRKCA protein] which results in increased expression of SOD2 (PMID 21705328)
- Tetradecanoylphorbol Acetate results in increased localization of and results in increased phosphorylation of and results in increased activity of PRKCA protein (PMID 14739659)
- Tetradecanoylphorbol Acetate results in increased phosphorylation of and affects the localization of PRKCA protein (PMID 21354279)
- [Ethanol results in increased localization of and results in increased activity of PRKCB protein] promotes the reaction [Tetradecanoylphorbol Acetate results in increased abundance of Superoxides] (PMID 10651808)
- naringenin inhibits the reaction [Tetradecanoylphorbol Acetate affects the localization of PRKCB protein] (PMID 25866363)
- PRKCB protein affects the reaction [Tetradecanoylphorbol Acetate affects the localization of Zinc] (PMID 16495082)
- PRKCB protein alternative form affects the reaction [Tetradecanoylphorbol Acetate results in increased expression of SOD2 mRNA] (PMID 21705328)
- Resveratrol inhibits the reaction [Tetradecanoylphorbol Acetate results in increased phosphorylation of PRKCB protein] (PMID 24672638)
- 2-(1-(3-dimethylaminopropyl)-5-methoxyindol-3-yl)-3-(1H-indol-3-yl)maleimide affects the reaction [Tetradecanoylphorbol Acetate affects the phosphorylation of PRKCD protein] (PMID 15380616)
- 3-caffeoyl-4-dihydrocaffeoylquinic acid inhibits the reaction [Tetradecanoylphorbol Acetate affects the localization of PRKCD protein] (PMID 20599481)
- 3-caffeoyl-4-dihydrocaffeoylquinic acid inhibits the reaction [Tetradecanoylphorbol Acetate results in increased phosphorylation of PRKCD protein] (PMID 20599481)
- 5,7-dihydroxy-6-methoxy-2-phenylchromen-4-one inhibits the reaction [Tetradecanoylphorbol Acetate affects the localization of PRKCD protein] (PMID 22245252)
- bisindolylmaleimide I affects the reaction [Tetradecanoylphorbol Acetate affects the phosphorylation of PRKCD protein] (PMID 15380616)
- Docosahexaenoic Acids inhibits the reaction [Tetradecanoylphorbol Acetate results in increased activity of PRKCD protein] (PMID 23288142)
- epigallocatechin gallate inhibits the reaction [Tetradecanoylphorbol Acetate results in increased phosphorylation of PRKCD protein] (PMID 23333628)
- Oils, Volatile inhibits the reaction [[Tetradecanoylphorbol Acetate co-treated with Calcimycin] results in increased phosphorylation of PRKCD protein] (PMID 23941771)
- Plant Oils inhibits the reaction [[Tetradecanoylphorbol Acetate co-treated with Calcimycin] results in increased phosphorylation of PRKCD protein] (PMID 23941771)
- PRKCD protein affects the susceptibility to [Tetradecanoylphorbol Acetate co-treated with benz(a)anthracene] (PMID 22643241)
- Quercetin inhibits the reaction [Tetradecanoylphorbol Acetate affects the localization of PRKCD protein] (PMID 18628248)
- Quercetin inhibits the reaction [Tetradecanoylphorbol Acetate results in increased phosphorylation of and affects the localization of PRKCD protein] (PMID 23333628)
- [rottlerin results in decreased activity of PRKCD protein] inhibits the reaction [Tetradecanoylphorbol Acetate promotes the reaction [benz(a)anthracene results in increased expression of TFF1 mRNA]] (PMID 22643241)
- [Tetradecanoylphorbol Acetate co-treated with Calcimycin] results in increased phosphorylation of PRKCD protein (PMID 23941771)
- Tetradecanoylphorbol Acetate inhibits the reaction [Oxygen deficiency results in increased activity of and results in increased localization of PRKCD protein] (PMID 11424089)
- Tetradecanoylphorbol Acetate results in increased phosphorylation of and affects the localization of PRKCD protein (PMID 23333628)
- PRKCE protein affects the reaction [Tetradecanoylphorbol Acetate results in increased expression of SOD2 mRNA] (PMID 21705328)
- Tetradecanoylphorbol Acetate results in increased activity of and results in increased localization of PRKCE protein (PMID 16793902)
- naringenin inhibits the reaction [Tetradecanoylphorbol Acetate affects the localization of PRKCG protein] (PMID 25866363)
- [Tetradecanoylphorbol Acetate results in increased activity of PRKCH protein] inhibits the reaction [Sirolimus results in decreased phosphorylation of RPS6 protein] (PMID 16832347)
- wogonin inhibits the reaction [Tetradecanoylphorbol Acetate results in increased localization of PRKCI protein] (PMID 21295103)
- pomalidomide promotes the reaction [[Tetradecanoylphorbol Acetate co-treated with Ionomycin] results in increased activity of PRKCQ protein] (PMID 16241859)
- [Tetradecanoylphorbol Acetate co-treated with Ionomycin] results in increased activity of PRKCQ protein (PMID 16241859)
- 2-(1-(3-dimethylaminopropyl)-5-methoxyindol-3-yl)-3-(1H-indol-3-yl)maleimide affects the reaction [Tetradecanoylphorbol Acetate affects the phosphorylation of PRKD1 protein] (PMID 15380616)
- bisindolylmaleimide I affects the reaction [Tetradecanoylphorbol Acetate affects the phosphorylation of PRKD1 protein] (PMID 15380616)
- CRT 0066101 inhibits the reaction [Tetradecanoylphorbol Acetate results in increased phosphorylation of PRKD1 protein] (PMID 37562720)
- CRT 0066101 inhibits the reaction [Tetradecanoylphorbol Acetate results in increased phosphorylation of PRKD2 protein] (PMID 24634417, 37562720)
- kb-NB142-70 inhibits the reaction [Tetradecanoylphorbol Acetate results in increased phosphorylation of PRKD2 protein] (PMID 24634417)
- Methylthiouracil inhibits the reaction [Tetradecanoylphorbol Acetate results in increased expression of PROCR protein modified form] (PMID 26298005)
- Rosmarinic Acid inhibits the reaction [Tetradecanoylphorbol Acetate affects the localization of PROCR protein] (PMID 23774263)
- Tetradecanoylphorbol Acetate results in increased cleavage of and results in increased secretion of PROCR protein (PMID 23774263)
- [Tetradecanoylphorbol Acetate co-treated with Arsenic Trioxide] results in increased expression of PTGES mRNA (PMID 18922899)
- 1,5-bis(2-bromophenyl)penta-1,4-dien-3-one inhibits the reaction [Tetradecanoylphorbol Acetate results in increased expression of PTGS2 mRNA] (PMID 20606309)
- 1,5-bis(2-bromophenyl)penta-1,4-dien-3-one inhibits the reaction [Tetradecanoylphorbol Acetate results in increased expression of PTGS2 protein] (PMID 20606309)
- 2-(2-amino-3-methoxyphenyl)-4H-1-benzopyran-4-one inhibits the reaction [Tetradecanoylphorbol Acetate results in increased expression of PTGS2 protein] (PMID 17767925, 19804834)
- 3,3',4,5'-tetrahydroxystilbene inhibits the reaction [Tetradecanoylphorbol Acetate results in increased expression of PTGS2] (PMID 20155627)
- 3,3',4,5'-tetrahydroxystilbene inhibits the reaction [Tetradecanoylphorbol Acetate results in increased expression of PTGS2 protein] (PMID 20584749)
- 3,4-dihydroxyphenylethanol inhibits the reaction [Tetradecanoylphorbol Acetate results in increased expression of PTGS2 mRNA] (PMID 22595400)
- 3,4-dihydroxyphenylethanol inhibits the reaction [[Tetradecanoylphorbol Acetate results in increased expression of PTGS2 protein] which results in increased chemical synthesis of Dinoprostone] (PMID 22595400)
- 3-(4-methylphenylsulfonyl)-2-propenenitrile inhibits the reaction [Tetradecanoylphorbol Acetate results in increased expression of PTGS2 protein] (PMID 20584749)
- Apigenin affects the reaction [Tetradecanoylphorbol Acetate results in increased expression of PTGS2 protein] (PMID 16552572)
- baicalein inhibits the reaction [Tetradecanoylphorbol Acetate results in increased expression of PTGS2 protein] (PMID 19804834)
- BAY 11-7085 inhibits the reaction [[Lipopolysaccharides co-treated with Tetradecanoylphorbol Acetate] results in increased expression of PTGS2 mRNA] (PMID 21807015)
- BAY 11-7085 inhibits the reaction [[Lipopolysaccharides co-treated with Tetradecanoylphorbol Acetate] results in increased expression of PTGS2 protein] (PMID 21807015)
- beta-ionone inhibits the reaction [Tetradecanoylphorbol Acetate results in increased expression of PTGS2 protein] (PMID 31506784)
- cinnamaldehyde inhibits the reaction [[Lipopolysaccharides co-treated with Tetradecanoylphorbol Acetate] results in increased expression of PTGS2 mRNA] (PMID 21807015)
- cinnamaldehyde inhibits the reaction [[Lipopolysaccharides co-treated with Tetradecanoylphorbol Acetate] results in increased expression of PTGS2 protein] (PMID 21807015)
- daidzein inhibits the reaction [Tetradecanoylphorbol Acetate results in increased expression of PTGS2 mRNA] (PMID 16870006)
- daidzein inhibits the reaction [Tetradecanoylphorbol Acetate results in increased expression of PTGS2 protein] (PMID 16870006)
- Dexamethasone inhibits the reaction [Tetradecanoylphorbol Acetate results in increased expression of PTGS2 mRNA] (PMID 20858459)
- diphenyleneiodonium inhibits the reaction [Tetradecanoylphorbol Acetate results in increased expression of PTGS2 protein] (PMID 19804834)
- Dithiothreitol inhibits the reaction [3,3',4,5'-tetrahydroxystilbene inhibits the reaction [Tetradecanoylphorbol Acetate results in increased expression of PTGS2 protein]] (PMID 20584749)
- Equol inhibits the reaction [Tetradecanoylphorbol Acetate results in increased expression of PTGS2 mRNA] (PMID 16870006)
- Equol inhibits the reaction [Tetradecanoylphorbol Acetate results in increased expression of PTGS2 protein] (PMID 16870006)
- Eugenol inhibits the reaction [[Lipopolysaccharides co-treated with Tetradecanoylphorbol Acetate] results in increased expression of PTGS2 mRNA] (PMID 21807015)
- Eugenol inhibits the reaction [[Lipopolysaccharides co-treated with Tetradecanoylphorbol Acetate] results in increased expression of PTGS2 protein] (PMID 21807015)
- Gallic Acid inhibits the reaction [Tetradecanoylphorbol Acetate results in increased expression of PTGS2 mRNA] (PMID 24836925)
- Genistein inhibits the reaction [Tetradecanoylphorbol Acetate results in increased expression of PTGS2 mRNA] (PMID 16870006)
- Genistein inhibits the reaction [Tetradecanoylphorbol Acetate results in increased expression of PTGS2 protein] (PMID 16870006)
- glyceryl 2-arachidonate inhibits the reaction [[Tetradecanoylphorbol Acetate co-treated with Calcium Ionophores] results in increased expression of PTGS2 mRNA] (PMID 21511917)
- Go 6976 inhibits the reaction [Tetradecanoylphorbol Acetate results in increased expression of PTGS2 protein] (PMID 19804834)
- GW 1929 inhibits the reaction [Tetradecanoylphorbol Acetate results in increased expression of and results in increased activity of PTGS2 protein] (PMID 20032081)
- GW 1929 inhibits the reaction [Tetradecanoylphorbol Acetate results in increased expression of PTGS2 mRNA] (PMID 20032081)
- Hydrolyzable Tannins inhibits the reaction [Tetradecanoylphorbol Acetate results in increased expression of PTGS2 mRNA] (PMID 24836925)
- [indirubin-3'-monoxime co-treated with Tetradecanoylphorbol Acetate] results in increased expression of PTGS2 mRNA (PMID 18958680)
- [indirubin-3'-monoxime co-treated with Tetradecanoylphorbol Acetate] results in increased expression of PTGS2 protein (PMID 18958680)
- [Lipopolysaccharides co-treated with Tetradecanoylphorbol Acetate] results in increased expression of PTGS2 mRNA (PMID 21807015)
- [Lipopolysaccharides co-treated with Tetradecanoylphorbol Acetate] results in increased expression of PTGS2 protein (PMID 21807015)
- myricetin inhibits the reaction [Tetradecanoylphorbol Acetate results in increased expression of PTGS2 protein] (PMID 19804834)
- N-(2-cyclohexyloxy-4-nitrophenyl)methanesulfonamide inhibits the reaction [[Tetradecanoylphorbol Acetate results in increased activity of PTGS2 protein] which results in increased chemical synthesis of Dinoprostone] (PMID 9705326)
- oleuropein inhibits the reaction [Tetradecanoylphorbol Acetate results in increased expression of PTGS2 mRNA] (PMID 22595400)
- oleuropein inhibits the reaction [[Tetradecanoylphorbol Acetate results in increased expression of PTGS2 protein] which results in increased chemical synthesis of Dinoprostone] (PMID 22595400)
- Peptides inhibits the reaction [Tetradecanoylphorbol Acetate results in increased expression of PTGS2 mRNA] (PMID 20004183)
- Peptides inhibits the reaction [Tetradecanoylphorbol Acetate results in increased expression of PTGS2 protein] (PMID 20004183)
- pyrazolanthrone inhibits the reaction [Tetradecanoylphorbol Acetate results in increased expression of PTGS2 protein] (PMID 20004183)
- pyrrolidine dithiocarbamic acid inhibits the reaction [Tetradecanoylphorbol Acetate results in increased expression of PTGS2 protein] (PMID 17767925)
- Quercetin inhibits the reaction [Tetradecanoylphorbol Acetate results in increased expression of PTGS2 mRNA] (PMID 22595400, 24836925)
- Quercetin inhibits the reaction [Tetradecanoylphorbol Acetate results in increased expression of PTGS2 protein] (PMID 19804834)
- Quercetin inhibits the reaction [[Tetradecanoylphorbol Acetate results in increased expression of PTGS2 protein] which results in decreased chemical synthesis of Dinoprostone] (PMID 22595400)
- Quercetin promotes the reaction [Tetradecanoylphorbol Acetate results in increased expression of PTGS2 protein] (PMID 16552572)
- Reactive Oxygen Species affects the reaction [Tetradecanoylphorbol Acetate results in increased expression of PTGS2 protein] (PMID 19804834)
- Resveratrol inhibits the reaction [[Tetradecanoylphorbol Acetate co-treated with Calcimycin] results in increased expression of PTGS2 mRNA] (PMID 19416633)
- Resveratrol inhibits the reaction [[Tetradecanoylphorbol Acetate co-treated with Calcimycin] results in increased expression of PTGS2 protein] (PMID 19416633)
- Resveratrol inhibits the reaction [Tetradecanoylphorbol Acetate results in increased activity of PTGS2 protein] (PMID 9705326)
- Resveratrol inhibits the reaction [Tetradecanoylphorbol Acetate results in increased expression of PTGS2 mRNA] (PMID 22523472, 22595400, 24836925)
- Resveratrol inhibits the reaction [Tetradecanoylphorbol Acetate results in increased expression of PTGS2 protein] (PMID 22523472, 9705326)
- Resveratrol inhibits the reaction [[Tetradecanoylphorbol Acetate results in increased expression of PTGS2 protein] which results in increased chemical synthesis of Dinoprostone] (PMID 22595400)
- Rosiglitazone inhibits the reaction [Tetradecanoylphorbol Acetate results in increased expression of and results in increased activity of PTGS2 protein] (PMID 20032081)
- Rosiglitazone inhibits the reaction [Tetradecanoylphorbol Acetate results in increased expression of PTGS2 mRNA] (PMID 20032081)
- SB 203580 inhibits the reaction [Tetradecanoylphorbol Acetate results in increased expression of PTGS2 mRNA] (PMID 19656660)
- SB 203580 inhibits the reaction [Tetradecanoylphorbol Acetate results in increased expression of PTGS2 protein] (PMID 17767925, 20004183)
- shogaol analog inhibits the reaction [Tetradecanoylphorbol Acetate results in increased expression of PTGS2 protein] (PMID 23899529)
- [Tetradecanoylphorbol Acetate co-treated with Calcimycin] results in increased expression of PTGS2 mRNA (PMID 19416633)
- [Tetradecanoylphorbol Acetate co-treated with Calcimycin] results in increased expression of PTGS2 protein (PMID 19416633)
- [Tetradecanoylphorbol Acetate co-treated with Calcium Ionophores] results in increased expression of PTGS2 mRNA (PMID 21511917)
- [Tetradecanoylphorbol Acetate results in increased activity of PTGS2 protein] which results in increased chemical synthesis of Dinoprostone (PMID 9705326)
- Tetradecanoylphorbol Acetate results in increased expression of and results in increased activity of PTGS2 protein (PMID 15680906, 20032081)
- [Tetradecanoylphorbol Acetate results in increased expression of PTGS2 protein] which results in increased chemical synthesis of 8-epi-prostaglandin F2alpha (PMID 8621535)
- [Tetradecanoylphorbol Acetate results in increased expression of PTGS2 protein] which results in increased chemical synthesis of Dinoprostone (PMID 17767925, 8621535)
- [Tetradecanoylphorbol Acetate results in increased expression of PTGS2 protein] which results in increased chemical synthesis of Thromboxane B2 (PMID 8621535)
- tricin inhibits the reaction [Tetradecanoylphorbol Acetate results in increased expression of PTGS2 protein] (PMID 16552572)
- U 0126 inhibits the reaction [Tetradecanoylphorbol Acetate results in increased expression of PTGS2 protein] (PMID 20004183)
- [Zinc co-treated with Tetradecanoylphorbol Acetate] affects the expression of PTGS2 mRNA (PMID 16979875)
- Atrazine inhibits the reaction [Tetradecanoylphorbol Acetate results in increased phosphorylation of PTK2 protein] (PMID 24211529)
- Atropine inhibits the reaction [oxotremorine M promotes the reaction [[Tetradecanoylphorbol Acetate co-treated with Wortmannin] results in increased phosphorylation of PTK2 protein]] (PMID 10537051)
- CRT 0066101 inhibits the reaction [Tetradecanoylphorbol Acetate results in increased expression of PTK2 protein] (PMID 37562720)
- [oxophenylarsine co-treated with Tetradecanoylphorbol Acetate] results in decreased expression of PTK2 protein (PMID 10569804)
- oxotremorine M promotes the reaction [[Tetradecanoylphorbol Acetate co-treated with Wortmannin] results in increased phosphorylation of PTK2 protein] (PMID 10537051)
- [Tetradecanoylphorbol Acetate co-treated with oxotremorine M] results in increased phosphorylation of PTK2 protein (PMID 10537051)
- [Tetradecanoylphorbol Acetate co-treated with Wortmannin] results in increased phosphorylation of PTK2 protein (PMID 10537051)
- [Vanadates co-treated with Tetradecanoylphorbol Acetate] results in decreased expression of PTK2 protein (PMID 10569804)
- [Wortmannin co-treated with Tetradecanoylphorbol Acetate] inhibits the reaction [oxotremorine M results in increased phosphorylation of PTK2 protein] (PMID 10537051)
- [Zinc co-treated with Tetradecanoylphorbol Acetate] affects the expression of PTPRN2 mRNA (PMID 16979875)
- [Zinc co-treated with Tetradecanoylphorbol Acetate] affects the expression of PTX3 mRNA (PMID 16979875)
- [Dibutyl Phthalate co-treated with Tetradecanoylphorbol Acetate] results in decreased expression of PYK protein (PMID 30218697)
- RAC1 protein affects the reaction [Tetradecanoylphorbol Acetate results in increased expression of SOD2 protein] (PMID 21705328)
- [Tetradecanoylphorbol Acetate co-treated with Arsenic Trioxide] results in increased expression of RAC1 mRNA (PMID 18922899)
- [Tetradecanoylphorbol Acetate co-treated with Arsenic Trioxide] results in increased expression of RAC1 protein (PMID 18922899)
- [Zinc co-treated with Tetradecanoylphorbol Acetate] affects the expression of RAD54L mRNA (PMID 16979875)
- [Tetradecanoylphorbol Acetate co-treated with salvin] results in increased expression of RARA protein (PMID 11504768)
- [Zinc co-treated with Tetradecanoylphorbol Acetate] affects the expression of RARRES1 mRNA (PMID 16979875)
- 4-(2-(5,6,7,8-tetrahydro-5,5,8,8-tetramethyl-2-naphthalenyl)-1-propenyl)benzoic acid promotes the reaction [Tetradecanoylphorbol Acetate results in increased phosphorylation of RB1 protein] (PMID 12421932)
- Ro 41-5253 inhibits the reaction [Tretinoin promotes the reaction [Tetradecanoylphorbol Acetate results in increased phosphorylation of RB1 protein]] (PMID 12421932)
- Tretinoin promotes the reaction [Tetradecanoylphorbol Acetate results in increased phosphorylation of RB1 protein] (PMID 12421932)
- [Zinc co-treated with Tetradecanoylphorbol Acetate] affects the expression of RB1 mRNA (PMID 16979875)
- [Tetradecanoylphorbol Acetate co-treated with Ionomycin] results in increased activity of RBPJ protein (PMID 23134680)
- [bathocuproine sulfonate co-treated with pyrrolidine dithiocarbamic acid] inhibits the reaction [[Tetradecanoylphorbol Acetate co-treated with Ionomycin] results in increased expression of REL mRNA] (PMID 15477007)
- [Lipopolysaccharides co-treated with Tetradecanoylphorbol Acetate] results in increased expression of REL mRNA (PMID 9122163)
- pyrrolidine dithiocarbamic acid inhibits the reaction [[Tetradecanoylphorbol Acetate co-treated with Ionomycin] results in increased expression of REL mRNA] (PMID 15477007)
- scoparone inhibits the reaction [Tetradecanoylphorbol Acetate affects the localization of REL protein] (PMID 16376386)
- [Tetradecanoylphorbol Acetate co-treated with Ionomycin] results in increased expression of REL mRNA (PMID 15477007)
- 1'-acetoxychavicol acetate inhibits the reaction [Tetradecanoylphorbol Acetate results in increased activity of RELA protein] (PMID 15905586)
- 2-(4-morpholinyl)-8-phenyl-4H-1-benzopyran-4-one inhibits the reaction [Tetradecanoylphorbol Acetate results in increased phosphorylation of RELA protein] (PMID 25656647)
- 3,3',4,5'-tetrahydroxystilbene inhibits the reaction [Tetradecanoylphorbol Acetate affects the localization of RELA protein] (PMID 20155627)
- 3,4-dihydroxyphenylethanol inhibits the reaction [Tetradecanoylphorbol Acetate results in increased localization of and results in increased activity of RELA protein] (PMID 22595400)
- 5,3'-dihydroxy-3,6,7,8,4'-pentamethoxyflavone inhibits the reaction [Tetradecanoylphorbol Acetate results in increased phosphorylation of RELA protein] (PMID 20438634)
- antroquinonol inhibits the reaction [Tetradecanoylphorbol Acetate results in increased phosphorylation of RELA protein] (PMID 25656647)
- Apigenin inhibits the reaction [Tetradecanoylphorbol Acetate results in increased expression of and results in increased activity of RELA protein] (PMID 22634262)
- [Arsenic Trioxide co-treated with Tetradecanoylphorbol Acetate] results in decreased activity of and results in increased localization of RELA protein (PMID 16174796)
- artenimol inhibits the reaction [Tetradecanoylphorbol Acetate affects the localization of and results in increased phosphorylation of RELA protein] (PMID 20152819)
- Bee Venoms inhibits the reaction [Tetradecanoylphorbol Acetate results in increased expression of RELA protein] (PMID 19969058)
- [Calcimycin co-treated with Tetradecanoylphorbol Acetate] affects the localization of RELA protein (PMID 21515303)
- Catechin analog inhibits the reaction [Tetradecanoylphorbol Acetate results in increased expression of RELA protein] (PMID 26187476)
- chrysin inhibits the reaction [[Calcimycin co-treated with Tetradecanoylphorbol Acetate] affects the localization of RELA protein] (PMID 21515303)
- Curcumin inhibits the reaction [Tetradecanoylphorbol Acetate results in increased phosphorylation of and affects the localization of RELA protein] (PMID 25540590)
- epicatechin gallate inhibits the reaction [Tetradecanoylphorbol Acetate results in increased expression of RELA protein] (PMID 26187476)
- [epigallocatechin gallate co-treated with gallocatechol co-treated with epicatechin gallate co-treated with Catechin analog] inhibits the reaction [Tetradecanoylphorbol Acetate results in increased expression of RELA protein] (PMID 26187476)
